Glycerophospholipid metabolism in Methanococcus maripaludis (strain C5 / ATCC BAA-1333)

Class: Membrane lipid metabolism

Member: Digeranylgeranylglycerophospholipid reductase, gene MmarC5_1250, UniProt A4FZB4, EC 1.3.-.-
  a 2,3-bis-O-(geranylgeranyl)-sn-glycerol 1-phospholipid + 8 AH2 => a 2,3-bis-O-phytanyl-sn-glycerol 1-phospholipid + 8 A [RHEA:64376]
  2,3-bis-O-(geranylgeranyl)-sn-glycerol 1-phosphate + 8 AH2 => 2,3-bis-O-(phytanyl)-sn-glycerol 1-phosphate + 8 A [RHEA:64368]
  CDP-2,3-bis-O-(geranylgeranyl)-sn-glycerol + 8 AH2 => CDP-2,3-bis-O-(phytanyl)-sn-glycerol + 8 A [RHEA:84207]
  archaetidylserine + 8 AH2 => 2,3-bis-O-phytanyl-sn-glycero-3-phospho-L-serine + 8 A [RHEA:84215]
  Cofactors: FAD
  Function: Is involved in the reduction of 2,3-digeranylgeranylglycerophospholipids (unsaturated archaeols) into 2,3-diphytanylglycerophospholipids (saturated archaeols) in the biosynthesis of archaeal membrane lipids. Catalyzes the formation of archaetidic acid (2,3-di-O-phytanyl-sn-glyceryl phosphate) from 2,3-di-O-geranylgeranylglyceryl phosphate (DGGGP) via the hydrogenation of each double bond of the isoprenoid chains. Is also probably able to reduce double bonds of geranyl groups in CDP-2,3-bis-O-(geranylgeranyl)-sn-glycerol and archaetidylserine, thus acting at various stages in the biosynthesis of archaeal membrane lipids.
  Evidence for the pathway: by sequence model
Member: Geranylgeranylglyceryl phosphate synthase, gene MmarC5_1677, UniProt A4G0J0, EC 2.5.1.41
  sn-glycerol 1-phosphate + (2E,6E,10E)-geranylgeranyl diphosphate = sn-3-O-(geranylgeranyl)glycerol 1-phosphate + diphosphate [RHEA:23404]
  Cofactors: Mg(2+)
  Location: Cytoplasm
  Function: Prenyltransferase that catalyzes the transfer of the geranylgeranyl moiety of geranylgeranyl diphosphate (GGPP) to the C3 hydroxyl of sn-glycerol-1-phosphate (G1P). This reaction is the first ether-bond-formation step in the biosynthesis of archaeal membrane lipids.
  Evidence for the pathway: by sequence model
Member: Digeranylgeranylglyceryl phosphate synthase, gene MmarC5_1730, UniProt A4G0P3, EC 2.5.1.42
  sn-3-O-(geranylgeranyl)glycerol 1-phosphate + (2E,6E,10E)-geranylgeranyl diphosphate = 2,3-bis-O-(geranylgeranyl)-sn-glycerol 1-phosphate + diphosphate [RHEA:18109]
  Cofactors: Mg(2+)
  Location: Cell membrane; Multi-pass membrane protein
  Function: Prenyltransferase that catalyzes the transfer of the geranylgeranyl moiety of geranylgeranyl diphosphate (GGPP) to the C2 hydroxyl of (S)-3-O-geranylgeranylglyceryl phosphate (GGGP). This reaction is the second ether-bond-formation step in the biosynthesis of archaeal membrane lipids.
  Evidence for the pathway: by sequence model
Member: CDP-archaeol synthase, gene carS (MmarC5_1708), UniProt A4G0M1, EC 2.7.7.67
  2,3-bis-O-(geranylgeranyl)-sn-glycerol 1-phosphate + CTP + H(+) = CDP-2,3-bis-O-(geranylgeranyl)-sn-glycerol + diphosphate [RHEA:25690]
  Cofactors: Mg(2+)
  Location: Cell membrane; Multi-pass membrane protein
  Evidence for the pathway: by sequence model
Member: Glycerol-1-phosphate dehydrogenase [NAD(P)+], gene egsA (MmarC5_1469), UniProt A4FZY2, EC 1.1.1.261
  sn-glycerol 1-phosphate + NAD(+) = dihydroxyacetone phosphate + NADH + H(+) [RHEA:21412]
  sn-glycerol 1-phosphate + NADP(+) = dihydroxyacetone phosphate + NADPH + H(+) [RHEA:21416]
  Cofactors: Zn(2+)
  Location: Cytoplasm
  Function: Catalyzes the NAD(P)H-dependent reduction of dihydroxyacetonephosphate (DHAP or glycerone phosphate) to glycerol 1-phosphate (G1P). The G1P thus generated is used as the glycerophosphate backbone of phospholipids in the cellular membranes of Archaea.
  Evidence for the pathway: by sequence model
